An enzyme

The enzyme described above: Transferred to 3.4.21.74
EC 3.4.21.29
Class: Hydrolases > Acting on peptide bonds (peptidases) > Serine endopeptidases

Comment
* Transferred entry: Bothrops atrox serine proteinase. Now EC 3.4.21.74, venombin A

History
* EC 3.4.21.29 created 1978, deleted 1992
